EC 3.2.1.188: avenacosidase (BRENDA)
Synonyms: 26-desgluco-avenacosidase, As-P60

Protein:
- Botrytis cinerea, Botrytis cinerea B05.10, Avena sativa, Parastagonospora avenae, Parastagonospora avenae WAC 1293 [Quidde 1999, Grünweller 1985, Wubben 1996]
- cultivar Pirol; Avena sativa [Gus-Mayer 1994a, Gus-Mayer 1994b]

Natural substrates and products:
- avenacoside A + H2O -> 26-desgluco-avenacoside A + D-glucose; Avena sativa, Botrytis cinerea, Botrytis cinerea B05.10, Parastagonospora avenae, Parastagonospora avenae WAC 1293 [Gus-Mayer 1994b, Quidde 1999, Grünweller 1985, Wubben 1996]
- avenacoside B + H2O -> 26-desgluco-avenacoside B + D-glucose; Avena sativa, Botrytis cinerea, Botrytis cinerea B05.10, Parastagonospora avenae, Parastagonospora avenae WAC 1293 [Gus-Mayer 1994a, Gus-Mayer 1994b, Quidde 1999, Grünweller 1985, Wubben 1996]

Substrates and products:
- no activity with 4-nitrophenyl-alpha-glucoside and 4-nitrophenyl-alpha-galactoside; Avena sativa [Gus-Mayer 1994a]
- no activity with alpha-glycosides, beta-thioglucoside,cellobiose (beta1-4), gentiobiose (beta 1-6), laminaribiose (beta1-3), alpha-sophorose (beta1-2), 4-nitrophenyl-beta-D-xyloside, 3-nitrophenyl-beta-D-cellobioside, 4-nitrophenyl-alpha-D-glucoside, 4-nitrophenyl-alpha-D-galactoside, and 4-nitrophenyl-1-thio-beta-D-glucoside; Avena sativa [Gus-Mayer 1994b]
- no activity with hederacoside C and cellobiose; Avena sativa [Grünweller 1985]
- the enzyme contains both alpha-L-rhamnosidase and beta-D-glucosidase activities; Parastagonospora avenae, Parastagonospora avenae WAC 1293 [Wubben 1996]
- 3-nitrophenyl beta-D-galactopyranoside + H2O -> 3-nitrophenol + beta-D-galactopyranose; Avena sativa [Gus-Mayer 1994b]
- 3-nitrophenyl beta-D-glucopyranoside + H2O -> 3-nitrophenol + D-glucopyranose; Avena sativa [Gus-Mayer 1994b]
- 4-nitrophenyl alpha-L-rhamnopyranoside + H2O -> 4-nitrophenol + L-rhamnopyranose; Parastagonospora avenae, Parastagonospora avenae WAC 1293 [Wubben 1996]
- 4-nitrophenyl beta-D-fucoside + H2O -> 4-nitrophenol + D-fucose (highest activity); Avena sativa [Gus-Mayer 1994b]
- 4-nitrophenyl beta-D-galactoside + H2O -> 4-nitrophenol + D-galactopyranose; Avena sativa [Gus-Mayer 1994a]
- 4-nitrophenyl beta-D-galactoside + H2O -> 4-nitrophenol + D-galactose; Avena sativa [Gus-Mayer 1994b]
- 4-nitrophenyl beta-D-glucopyranoside + H2O -> 4-nitrophenol + D-glucose; Avena sativa, Parastagonospora avenae, Parastagonospora avenae WAC 1293 [Grünweller 1985, Wubben 1996]
- 4-nitrophenyl beta-D-glucoside + H2O -> 4-nitrophenol + D-glucopyranose; Avena sativa [Gus-Mayer 1994a]
- 4-nitrophenyl beta-D-glucoside + H2O -> 4-nitrophenol + D-glucose; Avena sativa [Gus-Mayer 1994b]
- 4-nitrophenyl beta-D-xylopyranoside + H2O -> 4-nitrophenol + D-xylose (lowest activity); Avena sativa [Gus-Mayer 1994b]

Metals and ions:
- not influenced by 1 mM Cu2+; Avena sativa [Grünweller 1985]

Inhibitors (-):
- Hg2+ (complete inhibition at 1 mM); Avena sativa [Grünweller 1985]

IC50:
- 0.5 mM for Hg2+ (at pH 6.5 and 25°C); Avena sativa [Grünweller 1985]

KM:
- 0.183 mM for avenacoside B (at pH 6.5 and 25°C); Avena sativa [Grünweller 1985]

Specific activity:
- 1.73 µmol/min/mg (using 4-nitrophenyl-beta-galactoside as substrate, at pH 5.4 and 34°C for 15 min); Avena sativa [Gus-Mayer 1994a]
- 2.72 µmol/min/mg (purified enzyme, using 4-nitrophenyl-beta-D-glucoside as substrate at pH 5.4 and 34°C); Avena sativa [Gus-Mayer 1994b]
- 2.72 µmol/min/mg (using 4-nitrophenyl-beta-glucoside as substrate, at pH 5.4 and 34°C for 15 min); Avena sativa [Gus-Mayer 1994a]

Localisation:
- etioplast; Avena sativa [Gus-Mayer 1994b]
- tonoplast (bound to the tonoplast membrane); Avena sativa [Grünweller 1985]

Source tissue:
- caryopsis; Avena sativa [Gus-Mayer 1994b]
- coleoptile; Avena sativa [Gus-Mayer 1994b]
- leaf; Avena sativa [Grünweller 1985]
- leaf (primary leaves); Avena sativa [Gus-Mayer 1994b]
- seedling; Avena sativa [Gus-Mayer 1994a]

Subunits:
- x * 110000, SDS-PAGE; Parastagonospora avenae [Wubben 1996]
- x * 60000, SDS-PAGE; Avena sativa [Gus-Mayer 1994a]
- x * 68000, SDS-PAGE; Avena sativa [Grünweller 1985]
- pentamer or hexamer (5 or 6 * 60000, SDS-PAGE); Avena sativa [Gus-Mayer 1994b]

Molecular weight:
- 110000 Da (x * 110000, SDS-PAGE); Parastagonospora avenae [Wubben 1996]
- 300000-350000 Da (gel filtration); Avena sativa [Gus-Mayer 1994b]
- 60000 Da (5 or 6 * 60000, SDS-PAGE); Avena sativa [Gus-Mayer 1994b]
- 60000 Da (x * 60000, SDS-PAGE); Avena sativa [Gus-Mayer 1994a]
- 68000 Da (x * 68000, SDS-PAGE); Avena sativa [Grünweller 1985]

pH optimum:
- 5.4; Parastagonospora avenae [Wubben 1996]
- 6-7; Avena sativa [Grünweller 1985]

pH range:
- 4.8-8 (50% activity at pH 4.8 and 8.0, respectively); Avena sativa [Grünweller 1985]

Temperature optimum:
- 40 °C; Avena sativa [Grünweller 1985]

pI:
- 3.8-4.1 (isoelectric focusing); Parastagonospora avenae [Wubben 1996]

Thermal stability:
- dissociation by freezing/thawing leads to complete loss of enzyme activity; Avena sativa [Gus-Mayer 1994b]

Purification:
- ammonium sulfate precipitation, hydroxyapatite column chromatography, and Biogel A1.5 gel filtration; Avena sativa [Gus-Mayer 1994b]
- DEAE column chromatography, and TSK 3000 gel filtration; Parastagonospora avenae [Wubben 1996]
- hydroxyapatite column chromatography; Avena sativa [Gus-Mayer 1994a]

Names used:
- 26-desgluco-avenacosidase; Avena sativa, Botrytis cinerea [Gus-Mayer 1994b, Quidde 1999]

References:
[Gus-Mayer 1994a] Gus-Mayer, S.; Brunner, H.; Schneider-Poetsch, H.A.; Lottspeich, F.; Eckerskorn, C.; Grimm, R.; Rüdiger, W. The amino acid sequence previously attributed to a protein kinase or a TCP1-related molecular chaperone and co-purified with phytochrome is a beta-glucosidase (1994), FEBS Lett., 347, 51-54.
[Gus-Mayer 1994b] Gus-Mayer, S.; Brunner, H.; Schneider-Poetsch, H.A. Rüdiger, W.: Avenacosidase from oat: purification, sequence analysis and biochemical characterization of a new member of the BGA family of beta-glucosidases (1994), Plant Mol. Biol., 26, 909-921.
[Quidde 1999] Quidde, T.; Büttner, P.; Tudzynski, P. Evidence for three different specific saponin-detoxifying activities in Botrytis cinerea and cloning and functional analysis of a gene coding for a putative avenacinase (1999), Eur. J. Plant Pathol., 105, 273-283.
[Grünweller 1985] Grünweller, S.; Kesselmeier, J. Characterization of a membrane bound beta-glucosidase responsible for the activation of oat leaf saponins (1985), Phytochemistry, 24, 1941-1943.
[Wubben 1996] Wubben, J.; Price, K.; Daniels, M.; Osbourn, A. Detoxification of oat leaf saponins by Septoria avenae (1996), Phytopathology, 86, 986-992.